Pathway figure: Antitumor therapies awake the cGAS-STING signaling to accelerate the antitumor immunity
Paper: The multiple faces of cGAS-STING in antitumor immunity: prospects and challenges. Zheqi Zhou, et al. Med Rev (2021). 2024 Apr 15;4(3). PMC11195429, F3
Automatic matches of the figure's words to Homo sapiens gene names (unchecked): CASP9, CGAS, SLC19A1, CXCL9, CXCL10

Caption: Antitumor therapies awake the cGAS-STING signaling to accelerate the antitumor immunity. Features of the tumor microenvironment like chromatin instability and growth stress can cause cytoplasmic or extracellular accumulation of dsDNA to activate the cGAS-STING pathway. Similarly, anti-tumor therapies such as radiotherapy and chemotherapy can also cause accumulation of genomic or mitochondria-derived dsDNA in the cytosol. Tumor-derived cGAMP can also secrete into the TME, and enter immune cells via the folate transporter SLC19A1. However, DNA damage recruits the cGAS translocating to nuclear and inhibits the homologous recombination by interfering the PARP1-timeless complex formation. On the other hand, antitumor therapies also upregulate negative regulators of cGAS-STING, as CASP9 signaling, to suppress the activation of the intrinsic cGAS-STING pathway. Therefore, targeting such negative regulators or delivery of STIGN agonists could specifically activate the cGAS-STING signaling in the TME. This will help to upregulate the expression of Th1 chemokines (CXCL9 and CXCL10) and antigen presenting molecules (MHCI), recruit CD8+T cells, and activate innate immune cells. However, the increase of IFN secretion may also enhance the infiltration of MDSC and upregulate PD-L1 and other immunosuppressive factors to exert an inhibitory effect. dsDNA, double-stranded DNA; cGAS, GMP-AMP synthase; SITNG, stimulator of interferon genes; cGAMP, cyclic GMP-AMP; CASP, caspase; TME, tumor microenvironment; MDSC, monocyte-derived suppressor cells
